One subsystem of OptFlux repository model iAL1006, a genome-scale metabolic model of an organism that the file does not name: 18 reactions and 26 genes.

reaction | equation | compartment | EC | gene rule | PMID
UTP:alpha-D-galactose-1-phosphate uridylyltransferase | UDP-D-galactose_C15H24N2O17P2 + diphosphate_H4O7P2 ⇌ alpha-D-galactose 1-phosphate_C6H13O9P + UTP_C9H15N2O15P3 | cytosol | 2.7.7.10 | Pc15g00140 | -
UDP-glucose:alpha-D-galactose-1-phosphate uridylyltransferase | UDP-D-galactose_C15H24N2O17P2 + alpha-D-glucose 1-phosphate_C6H13O9P ⇌ alpha-D-galactose 1-phosphate_C6H13O9P + UDP-glucose_C15H24N2O17P2 | cytosol | 2.7.7.12 | Pc15g00140 | -
UTP:alpha-D-glucose-1-phosphate uridylyltransferase | UDP-glucose_C15H24N2O17P2 + diphosphate_H4O7P2 ⇌ alpha-D-glucose 1-phosphate_C6H13O9P + UTP_C9H15N2O15P3 | cytosol | 2.7.7.9 | Pc21g12790 | -
alpha-D-glucose 1-phosphate 1,6-phosphomutase | alpha-D-glucose 1-phosphate_C6H13O9P ⇌ alpha-D-glucose 6-phosphate_C6H13O9P | cytosol | 5.4.2.2 | Pc18g01390 or Pc20g04410 | -
UDP-glucose 4-epimerase | UDP-D-galactose_C15H24N2O17P2 ⇌ UDP-glucose_C15H24N2O17P2 | cytosol | 5.1.3.2 | Pc20g06140 or Pc21g10370 | -
melibiose galactohydrolase | melibiose_C12H22O11 + H2O_H2O → alpha-D-glucose_C6H12O6 + D-galactose_C6H12O6 | cytosol | 3.2.1.22 | Pc21g20400 | -
galactitol:NADP+ 1-oxidoreductase | NADPH_C21H30N7O17P3 + D-galactose_C6H12O6 ⇌ NADP(+)_C21H28N7O17P3 + galactitol_C6H14O6 | cytosol | 1.1.1.21 | (((Pc16g09600 or Pc12g04240) or Pc16g06340) or Pc21g01220) or Pc21g22660 | -
ATP:D-galactose 1-phosphotransferase | ATP_C10H16N5O13P3 + D-galactose_C6H12O6 → alpha-D-galactose 1-phosphate_C6H13O9P + ADP_C10H15N5O10P2 | cytosol | 2.7.1.6 | Pc13g10140 | -
ATP:D-tagatose-6-phosphate 1-phosphotransferase | D-tagatofuranose 1,6-bisphosphate_C6H14O12P2 + ADP_C10H15N5O10P2 ⇌ tagatose 6-phosphate_C6H13O9P + ATP_C10H16N5O13P3 | cytosol | 2.7.1.11 | Pc12g13500 | -
D-galactose:oxygen 6-oxidoreductase | H2O_H2O + O2_O2 + D-galactose_C6H12O6 → D-galactonate_C6H12O7 + H2O2_H2O2 | cytosol | 1.1.3.9 | Pc21g18600 or Pc21g23150 | -
D-galactono-1,4-lactone hydroxyacylhydrolase | H2O_H2O + D-galactono-1,4-lactone_C6H10O6 ⇌ D-galactonate_C6H12O7 | cytosol | 3.1.1.25 | Pc16g12050 | -
D-galactonate hydro-lyase | H2O_H2O + 2-dehydro-3-deoxy-D-galactonate_C6H10O6 ⇌ D-galactonate_C6H12O7 | cytosol | 4.2.1.6 | Pc12g13310 | -
D-galactose:NAD+ 1-oxidoreductase | NAD(+)_C21H27N7O14P2 + D-galactose_C6H12O6 ⇌ NADH_C21H29N7O14P2 + D-galactono-1,4-lactone_C6H10O6 | cytosol | 1.1.1.48 | - | -
D-tagatose 1,6-bisphosphate D-glyceraldehyde-3-phosphate-lyase (glycerone-phosphate-forming) | glycerone phosphate_C3H7O6P + D-glyceraldehyde 3-phosphate_C3H7O6P ⇌ D-tagatofuranose 1,6-bisphosphate_C6H14O12P2 | cytosol | 4.1.2.40 | Pc21g09930 or Pc20g09750 | -
lactose galactohydrolase | H2O_H2O + lactose_C12H22O11 → D-galactose_C6H12O6 + alpha-D-glucose_C6H12O6 | extracellular | 3.2.1.23 | (Pc14g01510 or Pc06g00600) or Pc22g14540 | -
raffinose fructohydrolase | raffinose_C18H32O16 + H2O_H2O → melibiose_C12H22O11 + D-fructose_C6H12O6 | extracellular | 3.2.1.26 | Pc16g10410 or Pc21g14720 | -
melibiose galactohydrolase | melibiose_C12H22O11 + H2O_H2O → D-galactose_C6H12O6 + alpha-D-glucose_C6H12O6 | extracellular | 3.2.1.22 | Pc21g14820 | -
lactose galactohydrolase | H2O_H2O + lactose_C12H22O11 → alpha-D-glucose_C6H12O6 + D-galactose_C6H12O6 | cytosol | 3.2.1.23 | Pc06g00600 or Pc22g14540 | -

Genes: Pc16g09600, Pc12g04240, Pc16g06340, Pc21g01220, Pc21g22660, Pc15g00140, Pc13g10140, Pc21g12790, Pc20g06140, Pc21g10370, Pc18g01390, Pc20g04410, Pc21g18600, Pc21g23150, Pc21g14820, Pc21g20400, Pc16g12050, Pc12g13500, Pc21g09930, Pc20g09750, Pc14g01510, Pc06g00600, Pc22g14540, Pc12g13310, Pc16g10410, Pc21g14720

Subsystem: Galactose metabolism